Pathway: thiamine diphosphate biosynthesis
Organism: Granulibacter bethesdensis (strain ATCC BAA-1260 / CGDNIH1)

Class: Cofactor biosynthesis

Sub-pathway: 4-methyl-5-(2-phosphoethyl)-thiazole from 5-(2-hydroxyethyl)-4-methylthiazole
Step 1 of 1: Hydroxyethylthiazole kinase, gene thiM (GbCGDNIH1_0300), UniProt Q0BVF4, EC 2.7.1.50
  5-(2-hydroxyethyl)-4-methylthiazole + ATP = 4-methyl-5-(2-phosphooxyethyl)-thiazole + ADP + H(+) [RHEA:24212]
  Cofactors: Mg(2+)
  Function: Catalyzes the phosphorylation of the hydroxyl group of 4-methyl-5-beta-hydroxyethylthiazole (THZ).
  Evidence for the pathway: by sequence model
